Caption: Diagrams showing the MET signaling pathway (A) and aberrant oncogenic signaling as a result of MET exon 14 skipping deletion (B).
Paper: Has MET met its match?. Alain Borczuk, et al. Ann Transl Med. 2016 Mar;4(5):97. PMC4791336, F1
Pathway figure: Diagrams showing the MET signaling pathway (A) and aberrant oncogenic signaling as a result of MET exon 14 skipping deletion (B)
